GntR regulon
Azospirillum sp. B510, RegPrecise 3

Biological process: Gluconate utilization
Effector: Gluconate
Regulator family: LacI
Regulator locus tag: AZL_d00370
Regulog: GntR - Rhodospirillales
Regulator type: Transcription factor
Regulation mode: repressor
Size: 5 genes in 2 operons
Method: comparative genomics reconstruction; positions are relative to the first gene's start codon

Regulated operons:
Operon gntK-gntZ-gntY-gntX
  Sites: CAAGGTTAGCGCTAACAGTA at -138 (score 5.6); TCATGATAGCGCTAACATAA at -48 (score 6.1)
  gntK (AZL_d00380): Thermoresistant gluconokinase (EC 2.7.1.12)
  gntZ (AZL_d00390): Predicted gluconate TRAP family transporter, DctM subunit
  gntY (AZL_d00400): Predicted gluconate TRAP family transporter, DctQ subunit
  gntX (AZL_d00410): Predicted gluconate TRAP family transporter, DctP subunit
Operon gntR
  Sites: CGATGTAAGCGCTTACATAG at -114 (score 6.2); ATATGTAACCGCTTTCAAAA at -47 (score 5.5)
  gntR (AZL_a08610): Gluconate utilization transcriptional regulator GntR, LacI family
